deoxynivalenol (part 1 of 3)
Mus musculus, Comparative Toxicogenomics Database, MeSH C007262

Deoxynivalenol results in increased expression of mRNA:
- Bcl6, C3, C4b, Ccl1, Ccl11, Ccl12, Ccl17, Ccl22, Ccl24, Ccl3, Ccl5, Ccr1, Ccr2, Ccr3, Ccr7, Crp, Cxcl3, Cxcl9, Cxcr1, Cxcr2, Fasl, Il10, Il10rb, Il1f10, Il1r1, Il1rn, Il22ra2, Il23a, Itgb2, Lta, Ripk2, Tlr5, Tnfsf14 (PMID 22968694)
- Ccl2, Ccl7, Ccn1, Cxcl1, Cxcl10, Dnaja1, Dusp1, Fos, Fosl2, Il11, Il1a, Jun, Junb, Nr4a1, Ppp3cb, Ptpn22, Ptprj (PMID 15371230)
- Chuk, Gclm, Gpx1, Hmox1, Myd88, Nfe2l2, Nqo1, Rela, Tlr4, Traf6 (PMID 34400200)
- Ccnd1, Cdkn1a, Jak1, Jak2, Stat1, Stat2, Stat3 (PMID 22454431)
- Ahr, Atg5, Becn1, Cyp1a1, Map1lc3b (PMID 35381244)
- Atf3, Ccl4, Cd80, Cd86, Icam1 (PMID 21074547)
- Cish, Socs1, Socs2, Socs3 (PMID 19625342)
- Cldn2, Cldn3, Cldn4, Tjp1 (PMID 24568843)
- Ifnb1, Ifng, Tgfb1, Tgfb3 (PMID 14644621)
- Casp1, Gsdmd, Nlrp3 (PMID 36309173)
- Il1b, Il6, Tnf (PMID 10344227)
- Il2, Il4, Il5 (PMID 8560498)
- Bax, Casp3 (PMID 25445755)
- C3ar1, Cxcl2 (PMID 12604170)
- Il1rl1, Il33 (PMID 26304032)
- Cd68 (PMID 25549547)
- Il12a (PMID 9707511)
- Il12b (PMID 9194413)
- Il18 (PMID 35925383)
- Mylk (PMID 35817260)
- Nfkbia (PMID 23253260)
- Ptges (PMID 21873375)
- Ptgs2 (PMID 11922776)

Deoxynivalenol results in increased phosphorylation of protein:
- Abi1, Armc10, Bnip2, Bptf, Dnajc5, Dync1li1, Eif4ebp1, Eif4g1, G3bp1, Gpn1, Hsph1, Lcp1, Lsp1, Mki67, Myh9, Nop56, Pdlim2, Prkar2a, Raver1, Rbm15, Rbm17, Rbm25, Rcc1, Rpl4, Safb, Setd1a, Sh3bp1, Smarcc2, Srsf1, Srsf9, Stmn1, Thrap3, Tomm70a, Trim28, Txndc16, Washc2, Zc3h11a (PMID 23352502)
- Brd3, Casc3, Cbx5, Eef1d, Flna, Gpx1, Hba, Hspa5, Hspa8, Lmnb1, Marcks, Nipbl, Npm1, Nup98, Ostf1, Psip1, Ptpn14, Rbm39, Rplp1, Rplp2, Sf1, Sh3kbp1, Slc16a1, Srrm1, Steap3, Top2b, Usp24 (PMID 23811945)
- Akt1, Atf1, Creb1, Rela, Rps6ka2, Rps6ka5 (PMID 16424113)
- Bad, Foxo1, Gsk3b, Mapk14 (PMID 15976193)
- Mapk1, Mapk3, Mapk8, Mapk9 (PMID 12377986)
- Atf2, Jun, Rps6ka1 (PMID 15772366)
- Stat1, Stat3 (PMID 22454431)
- Jak1 (PMID 36602574)
- Map2k4 (PMID 32416088)
- Nfkbia (PMID 24937323)

Deoxynivalenol affects the phosphorylation of protein:
- Acin1, Acta1, Agfg1, Arhgap45, Armc10, Atrx, Card11, Ccny, Coro1a, Ctnnb1, Dnah10, Eif3b, Eif3c, Eif5b, Epb41l2, Evl, Gp1bb, Hbb-b1, Hemgn, Hsp90ab1, Kbtbd11, Kdm4b, Lcp1, Lig1, Lmna, Lsp1, Met, Mknk2, Mndal, Muc16, Myh9, Niban3, Nop56, Nrros, Nucks1, Nup98, Palld, Pdlim2, Pdlim4, Pea15a, Pgrmc1, Pi4kb, Pik3cg, Plekha6, Plekho2, Prkd2, Rnps1, Samhd1, Sh2d3c, Srrm1, Srsf2, Ssrp1, Synm, Synpo2, Tmpo (PMID 23811945)
- Ahnak, Bclaf1, Champ1, Dnmt1, Gatad2a, Hdac1, Hdac2, Inpp5d, Mtdh, Mta3, Mycn, Nucleolin, Numa1, Pdcd11, Plec, Pml, Snip1, Srrm2, Uhrf1 (PMID 23352502)

Deoxynivalenol results in decreased phosphorylation of protein:
- Abcf1, Actbl2, Bin1, Ddx21, Eef1b2, Ep400, Fmnl1, G3bp2, H1f5, Larp7, Lmna, Lpxn, Mapk9, Mybbp1a, Nucks1, Ranbp2, Rplp0, Rplp1, Rplp2, Sec61b, Snw1, Spp1, Srrm1, Tbc1d15, Tfap4, Usp39 (PMID 23352502)
- Arglu1, Canx, Comt, Dffa, Dkc1, Flna, G3bp1, Hdgf, Map4, Myh11, Nherf1, Nup155, Plec, Pml, Prkar1a, Sgpp1, Sorbs2, Sp100, Srsf1, Srsf9, Strip1, Tcof1, Tns1, Unc13d (PMID 23811945)
- Akt1, Mtor, Rps6, Rps6kb1 (PMID 34506767)

Deoxynivalenol results in increased expression of protein:
- Ccnd1, Ifng, Il4, Jun, Nos2 (PMID 24937323)
- Cxcl10, Icam1, Myd88, Rela, Tlr4 (PMID 34400200)
- Hif1a, Hmox1, Keap1, Nfe2l2, Slc7a11 (PMID 38040082)
- Atf6, Ern1, Xbp1 (PMID 19336499)
- Gsdmd, Il18, Nlrp3 (PMID 36309173)
- Ahr, Atg5 (PMID 35381244)
- Cck, Pyy (PMID 22903826)
- Gcg, Gip (PMID 28633506)
- Il17a, Mki67 (PMID 32416088)
- Il6, Tnf (PMID 10344227)
- Mylk, Trp53 (PMID 35817260)
- Bax (PMID 19410639)
- Ccl2 (PMID 17090620)
- Cxcl2 (PMID 12604170)
- Fos (PMID 21873375)
- Il1b (PMID 16009389)
- Il33 (PMID 26304032)
- Ptgs2 (PMID 12377986)
- Socs3 (PMID 19625342)

Deoxynivalenol results in decreased expression of mRNA:
- Ccl25, Cd40, Cxcl10, Cxcl11, Il18, Il18rap, Il7, Ltb, Tlr2, Tlr3 (PMID 22968694)
- Atf3, Chac1, Ddit3, Mir17hg, Nfkbia, Trib3, Txndc11 (PMID 23253260)
- Bcl2, Cat, Gclc, Hmox1, Sod1 (PMID 35817260)
- Eif2ak2, Ifna1, Ifnar1, Ifngr1, Oas2 (PMID 17090620)
- Ephx1, Hint1, Mapk9, Psmb8 (PMID 15371230)
- Cldn1, Ocln, Tjp1 (PMID 35381244)
- Dnajc3, Hspa5 (PMID 10652249)
- Ccne1 (PMID 27456127)
- Igfals (PMID 19805407)
- Keap1 (PMID 34400200)
- Per2 (PMID 36602574)
- Ptges (PMID 25549547)

Deoxynivalenol results in decreased expression of protein:
- Cldn1, Krt20, Lgr5, Lyz1, Muc2, Ocln, Pcna, Tjp1, Vil1 (PMID 34506767)
- Becn1, Gpx4, Lpcat3, Map1lc3b, Slc3a2 (PMID 38040082)
- Clock, Nr1d1, Per2, Per3 (PMID 36602574)
- Alb (PMID 25445755)
- Bcl2 (PMID 35817260)
- Igf1 (PMID 19805407)
- Igfals (PMID 19625342)
- Nfkbia (PMID 8887449)

Deoxynivalenol results in increased activity of protein:
- Casp3, Cebpb, Jun, Junb, Jund, Nfkb1, Rel (PMID 15772366)
- Mpo, Odc1 (PMID 24937323)
- Aoc1 (PMID 35817260)
- Creb1 (PMID 16424113)
- Got1 (PMID 36602574)
- Gpt (PMID 25445755)

Deoxynivalenol affects the localization of protein:
- Atf2, Cebpb, Creb1, Jun, Jund, Nfkb1, Rel (PMID 12604842)
- Prkca, Prkce, Prkcg (PMID 32416088)
- Bax, Cycs (PMID 15976193)
- Nfatc1 (PMID 21074547)

Deoxynivalenol affects the activity of protein:
- Fos, Fosb, Fosl2, Jun, Junb, Jund (PMID 10662601)

Deoxynivalenol results in increased secretion of protein:
- Il18, Il1b, Il6 (PMID 35925383)
- Cck (PMID 25787141)
- Tnf (PMID 14644621)

Deoxynivalenol results in increased stability of mRNA:
- Il6, Tnf (PMID 11295263)
- Il2 (PMID 9439728)
- Ptgs2 (PMID 12377986)

Deoxynivalenol results in increased cleavage of protein:
- Casp3, Parp1 (PMID 19410639)
- Casp1 (PMID 36309173)

Deoxynivalenol affects the expression of protein:
- Cldn1, Cldn2, Cldn3 (PMID 24568843)

Deoxynivalenol affects the secretion of protein:
- Il2, Il4, Il5 (PMID 8560498)

Deoxynivalenol results in decreased activity of protein:
- Cat (PMID 34400200)
- Zeb1 (PMID 11893416)

Deoxynivalenol results in increased cleavage of mRNA:
- Rn18s, Rn28s1 (PMID 22491426)

Deoxynivalenol results in increased secretion of protein alternative form:
- Gcg (PMID 25787141)

Deoxynivalenol results in increased expression of protein modified form:
- Myl9 (PMID 35817260)

Deoxynivalenol results in increased expression of protein alternative form:
- Pyy (PMID 26979077)

Deoxynivalenol results in increased splicing of mRNA:
- Xbp1 (PMID 19336499)

Interactions in context:
- 2-methyl-2H-pyrazole-3-carboxylic acid (2-methyl-4-o-tolylazophenyl)amide inhibits the reaction [sodium arsenite promotes the reaction [deoxynivalenol results in increased expression of AHR mRNA]] (PMID 35381244)
- 2-methyl-2H-pyrazole-3-carboxylic acid (2-methyl-4-o-tolylazophenyl)amide inhibits the reaction [sodium arsenite promotes the reaction [deoxynivalenol results in increased expression of AHR protein]] (PMID 35381244)
- 6-formylindolo(3,2-b)carbazole promotes the reaction [sodium arsenite promotes the reaction [deoxynivalenol results in increased expression of AHR mRNA]] (PMID 35381244)
- 6-formylindolo(3,2-b)carbazole promotes the reaction [sodium arsenite promotes the reaction [deoxynivalenol results in increased expression of AHR protein]] (PMID 35381244)
- sodium arsenite promotes the reaction [deoxynivalenol results in increased expression of AHR mRNA] (PMID 35381244)
- sodium arsenite promotes the reaction [deoxynivalenol results in increased expression of AHR protein] (PMID 35381244)
- [Selenomethionine co-treated with deoxynivalenol] results in increased expression of AKR1B7 mRNA (PMID 38040082)
- AKT1 protein affects the reaction [deoxynivalenol results in increased expression of IL6 mRNA] (PMID 16424113)
- AKT1 protein affects the reaction [deoxynivalenol results in increased phosphorylation of CREB1 protein] (PMID 16424113)
- deoxynivalenol results in increased phosphorylation of and results in increased activity of AKT1 protein (PMID 15976193)
- Docosahexaenoic Acids inhibits the reaction [deoxynivalenol results in increased phosphorylation of AKT1 protein] (PMID 16424113)
- lauric acid inhibits the reaction [deoxynivalenol results in decreased phosphorylation of AKT1 protein] (PMID 34506767)
- Curcumin inhibits the reaction [deoxynivalenol results in increased activity of AOC1 protein] (PMID 35817260)
- 2-(2-amino-3-methoxyphenyl)-4H-1-benzopyran-4-one inhibits the reaction [deoxynivalenol results in increased phosphorylation of ATF1 protein] (PMID 16424113)
- Docosahexaenoic Acids inhibits the reaction [deoxynivalenol results in increased phosphorylation of ATF1 protein] (PMID 16424113)
- SB 203580 inhibits the reaction [deoxynivalenol results in increased phosphorylation of ATF1 protein] (PMID 16424113)
- 4-amino-5-(4-methylphenyl)-7-(tert-butyl)pyrazolo(3,4-d)pyrimidine inhibits the reaction [deoxynivalenol results in increased phosphorylation of ATF2 protein] (PMID 15772366)
- ATF6 protein affects the reaction [deoxynivalenol results in increased expression of IL6 mRNA] (PMID 19336499)
- 2-methyl-2H-pyrazole-3-carboxylic acid (2-methyl-4-o-tolylazophenyl)amide inhibits the reaction [sodium arsenite promotes the reaction [deoxynivalenol results in increased expression of ATG5 mRNA]] (PMID 35381244)
- 2-methyl-2H-pyrazole-3-carboxylic acid (2-methyl-4-o-tolylazophenyl)amide inhibits the reaction [sodium arsenite promotes the reaction [deoxynivalenol results in increased expression of ATG5 protein]] (PMID 35381244)
- 6-formylindolo(3,2-b)carbazole promotes the reaction [sodium arsenite promotes the reaction [deoxynivalenol results in increased expression of ATG5 mRNA]] (PMID 35381244)
- 6-formylindolo(3,2-b)carbazole promotes the reaction [sodium arsenite promotes the reaction [deoxynivalenol results in increased expression of ATG5 protein]] (PMID 35381244)
- sodium arsenite promotes the reaction [deoxynivalenol results in increased expression of ATG5 mRNA] (PMID 35381244)
- sodium arsenite promotes the reaction [deoxynivalenol results in increased expression of ATG5 protein] (PMID 35381244)
- Curcumin inhibits the reaction [deoxynivalenol results in increased expression of BAX mRNA] (PMID 35817260)
- Curcumin inhibits the reaction [deoxynivalenol results in increased expression of BAX protein] (PMID 35817260)
- [deoxynivalenol co-treated with Aflatoxin B1] results in increased expression of BAX protein (PMID 38763499)
- deoxynivalenol promotes the reaction [Zearalenone results in increased expression of BAX mRNA] (PMID 25445755)
- Curcumin inhibits the reaction [deoxynivalenol results in decreased expression of BCL2 mRNA] (PMID 35817260)
- Curcumin inhibits the reaction [deoxynivalenol results in decreased expression of BCL2 protein] (PMID 35817260)
- [deoxynivalenol co-treated with Aflatoxin B1] results in decreased expression of BCL2 protein (PMID 38763499)
- deoxynivalenol promotes the reaction [Aflatoxin B1 results in decreased expression of BCL2 mRNA] (PMID 25445755)
- Selenomethionine inhibits the reaction [deoxynivalenol results in decreased expression of BCL2 protein] (PMID 38040082)
- 2-methyl-2H-pyrazole-3-carboxylic acid (2-methyl-4-o-tolylazophenyl)amide inhibits the reaction [sodium arsenite promotes the reaction [deoxynivalenol results in increased expression of BECN1 mRNA]] (PMID 35381244)
- 6-formylindolo(3,2-b)carbazole promotes the reaction [sodium arsenite promotes the reaction [deoxynivalenol results in increased expression of BECN1 mRNA]] (PMID 35381244)
- Selenomethionine inhibits the reaction [deoxynivalenol results in decreased expression of BECN1 protein] (PMID 38040082)
- sodium arsenite promotes the reaction [deoxynivalenol results in increased expression of BECN1 mRNA] (PMID 35381244)
- BMAL1 protein inhibits the reaction [deoxynivalenol results in increased activity of GOT1 protein] (PMID 36602574)
- BMAL1 protein inhibits the reaction [deoxynivalenol results in increased activity of GPT protein] (PMID 36602574)
- BMAL1 protein inhibits the reaction [deoxynivalenol results in increased expression of IL1B protein] (PMID 36602574)
- BMAL1 protein inhibits the reaction [deoxynivalenol results in increased expression of IL6 protein] (PMID 36602574)
- BMAL1 protein inhibits the reaction [deoxynivalenol results in increased expression of TNF protein] (PMID 36602574)
- BMAL1 protein promotes the reaction [deoxynivalenol results in decreased expression of CLOCK protein] (PMID 36602574)
- BMAL1 protein promotes the reaction [deoxynivalenol results in decreased expression of NR1D1 protein] (PMID 36602574)
- BMAL1 protein promotes the reaction [deoxynivalenol results in decreased expression of PER2 protein] (PMID 36602574)
- BMAL1 protein promotes the reaction [deoxynivalenol results in decreased expression of PER3 protein] (PMID 36602574)
- deoxynivalenol inhibits the reaction [BMAL1 protein results in increased expression of CLOCK mRNA] (PMID 36602574)
- deoxynivalenol inhibits the reaction [BMAL1 protein results in increased expression of CRY1 mRNA] (PMID 36602574)
- deoxynivalenol inhibits the reaction [BMAL1 protein results in increased expression of CRY1 protein] (PMID 36602574)
- deoxynivalenol inhibits the reaction [BMAL1 protein results in increased expression of CRY2 mRNA] (PMID 36602574)
- deoxynivalenol inhibits the reaction [BMAL1 protein results in increased expression of CRY2 protein] (PMID 36602574)
- deoxynivalenol inhibits the reaction [BMAL1 protein results in increased expression of NR1D1 mRNA] (PMID 36602574)
- deoxynivalenol inhibits the reaction [BMAL1 protein results in increased expression of NR1D2 mRNA] (PMID 36602574)
- deoxynivalenol inhibits the reaction [BMAL1 protein results in increased expression of PER1 mRNA] (PMID 36602574)
- deoxynivalenol inhibits the reaction [BMAL1 protein results in increased expression of PER1 protein] (PMID 36602574)
- deoxynivalenol inhibits the reaction [BMAL1 protein results in increased expression of PER3 mRNA] (PMID 36602574)
- deoxynivalenol promotes the reaction [fumonisin B1 results in increased cleavage of CASP1 protein] (PMID 36309173)
- fumonisin B1 promotes the reaction [deoxynivalenol results in increased cleavage of CASP1 protein] (PMID 36309173)
- 2-(2-amino-3-methoxyphenyl)-4H-1-benzopyran-4-one promotes the reaction [deoxynivalenol results in increased activity of CASP3 protein] (PMID 15976193)
- 4-amino-5-(4-methylphenyl)-7-(tert-butyl)pyrazolo(3,4-d)pyrimidine inhibits the reaction [deoxynivalenol results in increased activity of CASP3 protein] (PMID 15772366)
- acetyl-aspartyl-glutamyl-valyl-aspartal inhibits the reaction [deoxynivalenol results in increased expression of and results in increased cleavage of CASP3 protein] (PMID 35925383)
- benzoylcarbonyl-aspartyl-glutamyl-valyl-aspartyl-fluoromethyl ketone inhibits the reaction [deoxynivalenol results in increased expression of and results in increased cleavage of CASP3 protein] (PMID 35925383)
- Curcumin inhibits the reaction [deoxynivalenol results in increased activity of CASP3 protein] (PMID 35817260)
- [deoxynivalenol co-treated with Aflatoxin B1] results in increased expression of CASP3 protein (PMID 38763499)
- deoxynivalenol promotes the reaction [Aflatoxin B1 results in increased expression of CASP3 mRNA] (PMID 25445755)
- deoxynivalenol results in increased activity of and results in increased cleavage of CASP3 protein (PMID 22491426)
- deoxynivalenol results in increased expression of and results in increased cleavage of CASP3 protein (PMID 35925383)
- HCK protein affects the reaction [deoxynivalenol results in increased activity of CASP3 protein] (PMID 15772366)
- lauric acid inhibits the reaction [deoxynivalenol results in increased cleavage of CASP3 protein] (PMID 34506767)
- pifithrin inhibits the reaction [deoxynivalenol results in increased activity of CASP3 protein] (PMID 15976193)
- SB 203580 inhibits the reaction [deoxynivalenol results in increased activity of CASP3 protein] (PMID 15976193)
- Zearalenone promotes the reaction [deoxynivalenol results in increased expression of CASP3 mRNA] (PMID 25445755)
- deoxynivalenol results in increased activity of and results in increased cleavage of CASP8 protein (PMID 22491426)
- [deoxynivalenol co-treated with Aflatoxin B1] results in increased expression of CASP9 protein (PMID 38763499)
- deoxynivalenol results in increased activity of and results in increased cleavage of CASP9 protein (PMID 22491426)
- CASR affects the reaction [deoxynivalenol results in increased secretion of CCK protein] (PMID 25787141)
- Curcumin inhibits the reaction [deoxynivalenol results in decreased expression of CAT mRNA] (PMID 35817260)
- 1-(6-((3-methoxyestra-1,3,5(10)-trien-17-yl)amino)hexyl)-1H-pyrrole-2,5-dione inhibits the reaction [deoxynivalenol results in increased secretion of CCK protein] (PMID 25787141)
- 2-aminoethyl diphenylborinate inhibits the reaction [deoxynivalenol results in increased secretion of CCK protein] (PMID 25787141)
- Egtazic Acid inhibits the reaction [deoxynivalenol results in increased secretion of CCK protein] (PMID 25787141)
- [N-(2-hydroxy-3-(2-cyano-3-chlorophenoxy)propyl)-1,1-dimethyl-2-(2-nephthyl)ethylamine co-treated with Ruthenium Red] inhibits the reaction [deoxynivalenol results in increased expression of CCK protein] (PMID 26979077)
- N-(2-hydroxy-3-(2-cyano-3-chlorophenoxy)propyl)-1,1-dimethyl-2-(2-nephthyl)ethylamine inhibits the reaction [deoxynivalenol results in increased expression of CCK protein] (PMID 26979077)
- Nitrendipine inhibits the reaction [deoxynivalenol results in increased secretion of CCK protein] (PMID 25787141)
- Ruthenium Red inhibits the reaction [deoxynivalenol results in increased expression of CCK protein] (PMID 26979077)
- triphenylphosphine oxide inhibits the reaction [deoxynivalenol results in increased secretion of CCK protein] (PMID 25787141)
- TRPA1 affects the reaction [deoxynivalenol results in increased secretion of CCK protein] (PMID 25787141)
- Fatty Acids, Omega-3 inhibits the reaction [deoxynivalenol results in increased expression of CCL2 mRNA] (PMID 15681167)
- benzoylcarbonyl-aspartyl-glutamyl-valyl-aspartyl-fluoromethyl ketone inhibits the reaction [deoxynivalenol results in increased expression of CCL5 mRNA] (PMID 35925383)
- Fatty Acids, Omega-3 inhibits the reaction [deoxynivalenol results in increased expression of CCL7 mRNA] (PMID 15681167)
- Celecoxib inhibits the reaction [deoxynivalenol results in increased expression of CCND1 protein] (PMID 32416088)
- 4-amino-5-(4-methylphenyl)-7-(tert-butyl)pyrazolo(3,4-d)pyrimidine inhibits the reaction [deoxynivalenol results in increased activity of CEBPB protein] (PMID 15772366)
- 2-methyl-2H-pyrazole-3-carboxylic acid (2-methyl-4-o-tolylazophenyl)amide inhibits the reaction [sodium arsenite promotes the reaction [deoxynivalenol results in decreased expression of CLDN1 mRNA]] (PMID 35381244)
- 2-methyl-2H-pyrazole-3-carboxylic acid (2-methyl-4-o-tolylazophenyl)amide promotes the reaction [sodium arsenite promotes the reaction [deoxynivalenol results in decreased expression of CLDN1 protein]] (PMID 35381244)
- 6-formylindolo(3,2-b)carbazole inhibits the reaction [sodium arsenite promotes the reaction [deoxynivalenol results in decreased expression of CLDN1 mRNA]] (PMID 35381244)
- 6-formylindolo(3,2-b)carbazole inhibits the reaction [sodium arsenite promotes the reaction [deoxynivalenol results in decreased expression of CLDN1 protein]] (PMID 35381244)
- Curcumin inhibits the reaction [deoxynivalenol results in decreased expression of CLDN1 mRNA] (PMID 35817260)
- Curcumin inhibits the reaction [deoxynivalenol results in decreased expression of CLDN1 protein] (PMID 35817260)
- lauric acid inhibits the reaction [deoxynivalenol results in decreased expression of CLDN1 protein] (PMID 34506767)
- sodium arsenite promotes the reaction [deoxynivalenol results in decreased expression of CLDN1 mRNA] (PMID 35381244)
- sodium arsenite promotes the reaction [deoxynivalenol results in decreased expression of CLDN1 protein] (PMID 35381244)
- [deoxynivalenol results in increased susceptibility to Antigens] which results in decreased expression of CLDN3 mRNA (PMID 28935500)
- 2-(2-amino-3-methoxyphenyl)-4H-1-benzopyran-4-one inhibits the reaction [deoxynivalenol results in increased phosphorylation of CREB1 protein] (PMID 16424113)
- Celecoxib inhibits the reaction [deoxynivalenol results in increased phosphorylation of CREB1 protein] (PMID 32416088)
- deoxynivalenol promotes the reaction [CREB1 protein modified form binds to IL6 promoter] (PMID 16424113)
- Docosahexaenoic Acids inhibits the reaction [deoxynivalenol promotes the reaction [CREB1 protein modified form binds to IL6 promoter]] (PMID 16424113)
- Docosahexaenoic Acids inhibits the reaction [deoxynivalenol results in increased activity of CREB1 protein] (PMID 16424113)
- Docosahexaenoic Acids inhibits the reaction [deoxynivalenol results in increased phosphorylation of CREB1 protein] (PMID 16424113)
- SB 203580 inhibits the reaction [deoxynivalenol results in increased phosphorylation of CREB1 protein] (PMID 16424113)
- deoxynivalenol promotes the reaction [Lipopolysaccharides results in increased expression of CXCL2 mRNA] (PMID 12604170)
- Fatty Acids, Omega-3 inhibits the reaction [deoxynivalenol results in increased expression of CXCL2 mRNA] (PMID 15681167)
- [deoxynivalenol co-treated with Aflatoxin B1] results in increased expression of CYCS protein (PMID 38763499)
- 2-methyl-2H-pyrazole-3-carboxylic acid (2-methyl-4-o-tolylazophenyl)amide inhibits the reaction [sodium arsenite promotes the reaction [deoxynivalenol results in increased expression of CYP1A1 mRNA]] (PMID 35381244)
- 6-formylindolo(3,2-b)carbazole promotes the reaction [sodium arsenite promotes the reaction [deoxynivalenol results in increased expression of CYP1A1 mRNA]] (PMID 35381244)
- sodium arsenite promotes the reaction [deoxynivalenol results in increased expression of CYP1A1 mRNA] (PMID 35381244)
- [Selenomethionine co-treated with deoxynivalenol] results in increased expression of DGKG mRNA (PMID 38040082)
- [Selenomethionine co-treated with deoxynivalenol] results in increased expression of DGKI mRNA (PMID 38040082)
- deoxynivalenol inhibits the reaction [[Tetradecanoylphorbol Acetate co-treated with Ionomycin] results in increased expression of DNAJC3 mRNA] (PMID 10652249)
- Fatty Acids, Omega-3 promotes the reaction [deoxynivalenol results in increased expression of DUSP1 mRNA] (PMID 15681167)
- EIF2AK2 protein affects the susceptibility to deoxynivalenol (PMID 22491426)
- Celecoxib inhibits the reaction [deoxynivalenol results in increased expression of FOS protein] (PMID 32416088)
- Fatty Acids, Omega-3 inhibits the reaction [deoxynivalenol results in increased expression of FOSL2 mRNA] (PMID 15681167)
- 1-(6-((3-methoxyestra-1,3,5(10)-trien-17-yl)amino)hexyl)-1H-pyrrole-2,5-dione inhibits the reaction [deoxynivalenol results in increased secretion of GCG protein alternative form] (PMID 25787141)
- 2-aminoethyl diphenylborinate inhibits the reaction [deoxynivalenol results in increased secretion of GCG protein alternative form] (PMID 25787141)
- Egtazic Acid inhibits the reaction [deoxynivalenol results in increased secretion of GCG protein alternative form] (PMID 25787141)
- Nitrendipine inhibits the reaction [deoxynivalenol results in increased secretion of GCG protein alternative form] (PMID 25787141)
- triphenylphosphine oxide inhibits the reaction [deoxynivalenol results in increased secretion of GCG protein alternative form] (PMID 25787141)
- Curcumin inhibits the reaction [deoxynivalenol results in decreased expression of GCLC mRNA] (PMID 35817260)
- acetyl-aspartyl-glutamyl-valyl-aspartal inhibits the reaction [deoxynivalenol results in increased activity of GPT protein] (PMID 35925383)
- benzoylcarbonyl-aspartyl-glutamyl-valyl-aspartyl-fluoromethyl ketone inhibits the reaction [deoxynivalenol results in increased activity of GPT protein] (PMID 35925383)
- deoxynivalenol promotes the reaction [Aflatoxin B1 results in increased activity of GPT protein] (PMID 25445755)
- Selenomethionine inhibits the reaction [deoxynivalenol results in decreased expression of GPX4 protein] (PMID 38040082)
- deoxynivalenol promotes the reaction [fumonisin B1 results in increased expression of GSDMD mRNA] (PMID 36309173)
- deoxynivalenol promotes the reaction [fumonisin B1 results in increased expression of GSDMD protein] (PMID 36309173)
- deoxynivalenol results in increased expression of and results in increased cleavage of GSDMD protein (PMID 35925383)
- fumonisin B1 promotes the reaction [deoxynivalenol results in increased expression of GSDMD mRNA] (PMID 36309173)
- fumonisin B1 promotes the reaction [deoxynivalenol results in increased expression of GSDMD protein] (PMID 36309173)
- acetyl-aspartyl-glutamyl-valyl-aspartal inhibits the reaction [deoxynivalenol results in increased expression of and results in increased cleavage of GSDME protein] (PMID 35925383)
- benzoylcarbonyl-aspartyl-glutamyl-valyl-aspartyl-fluoromethyl ketone inhibits the reaction [deoxynivalenol results in increased expression of and results in increased cleavage of GSDME protein] (PMID 35925383)
- deoxynivalenol results in increased expression of and results in increased cleavage of GSDME protein (PMID 35925383)
- 4-amino-5-(4-methylphenyl)-7-(tert-butyl)pyrazolo(3,4-d)pyrimidine inhibits the reaction [deoxynivalenol results in increased phosphorylation of and results in increased activity of HCK protein] (PMID 15772366)
- deoxynivalenol results in increased phosphorylation of and results in increased activity of HCK protein (PMID 15772366)
- HCK protein affects the reaction [deoxynivalenol results in increased expression of TNF protein] (PMID 15772366)
- HCK protein affects the susceptibility to deoxynivalenol (PMID 22491426)
- Selenomethionine inhibits the reaction [deoxynivalenol results in increased expression of HIF1A protein] (PMID 38040082)
- Curcumin inhibits the reaction [deoxynivalenol results in decreased expression of HMOX1 mRNA] (PMID 35817260)
- HMOX1 protein inhibits the reaction [deoxynivalenol results in increased expression of IL1B protein] (PMID 31034930)
- HMOX1 protein inhibits the reaction [deoxynivalenol results in increased expression of IL6 protein] (PMID 31034930)
- HMOX1 protein inhibits the reaction [deoxynivalenol results in increased expression of TNF protein] (PMID 31034930)
- HMOX1 protein results in decreased susceptibility to deoxynivalenol (PMID 31034930)
- Selenomethionine inhibits the reaction [deoxynivalenol results in increased expression of HMOX1 protein] (PMID 38040082)
- calpain inhibitor III inhibits the reaction [deoxynivalenol results in increased degradation of HSPA5 protein] (PMID 19336499)
- deoxynivalenol inhibits the reaction [[Tetradecanoylphorbol Acetate co-treated with Ionomycin] results in increased expression of HSPA5 mRNA] (PMID 10652249)
- deoxynivalenol inhibits the reaction [[Tetradecanoylphorbol Acetate co-treated with Ionomycin] results in increased expression of HSPA5 protein] (PMID 10652249)
- deoxynivalenol results in increased degradation of and results in decreased expression of HSPA5 protein (PMID 19336499)
- phenylalanyl-glycyl-NHO-Bz inhibits the reaction [deoxynivalenol results in increased degradation of HSPA5 protein] (PMID 19336499)
- deoxynivalenol inhibits the reaction [lipopolysaccharide, Escherichia coli O111 B4 results in increased expression of IFNB1 mRNA] (PMID 19857559)
- deoxynivalenol promotes the reaction [Lipopolysaccharides results in increased expression of IFNB1 mRNA] (PMID 14644621)
- Celecoxib inhibits the reaction [deoxynivalenol results in increased expression of IFNG protein] (PMID 32416088)
- [deoxynivalenol co-treated with Aflatoxin B1] results in decreased expression of IFNG mRNA (PMID 38763499)
- deoxynivalenol promotes the reaction [Lipopolysaccharides results in increased expression of IFNG mRNA] (PMID 14644621)
